Gene set: GIBBERELLIN_INACTIVATION
Species: Arabidopsis thaliana
Database: PlantGSEA
Description: gibberellin inactivation
Collection: other

Genes (15):
AT5G58660, AT1G14130, GA2OX2, AT3G46500, AOP1, AT1G14120, AT3G47190, AT1G28030, ATGA2OX1, GA2OX8, GA2OX6, GA2OX4, AT4G23340, ATGA2OX3, GA2OX7
